Category: SPECIFIC GRANULE DEFICIENCY 2
Organism: Homo sapiens
Source: DisGeNet, disease

Members (2):
CEBPE, SMARCD2